MNXR184815: reaction in the MetaNetX namespace

Reaction: Unwound-RNA (MNXM1101089) + ADP (MNXM40333) + phosphate (MNXM9) = Wound-RNA (MNXM1101108) + ATP (MNXM3) + H2O (WATER)
Not balanced or not checked.
EC numbers: 5.6.2.e

The same reaction in each source database:
- ModelSEED rxn42836: H2O + ATP + Wound-RNA = ADP + Phosphate + H+ + Unwound-RNA
